Apohyoscine
KEGG compound C10844

Properties:
  Formula: C17H19NO3
  Exact mass: 285.1365
  Mol weight: 285.34

Classification:
  Phytochemical compounds > Alkaloids > Alkaloids derived from ornithine > Tropane alkaloids

Cross-references:
  CAS: 535-26-2
  PubChem: 13027
  KNApSAcK: C00002276
  NIKKAJI: J431.618E
